mitochondrial tRNA modification (GO:0070900 ) (cysteine)
GO-CAM causal activity model. Organism: Schizosaccharomyces pombe, Schizosaccharomyces pombe 972h-.

Steps, upstream to downstream:
1. ATP:3'-cytidine-cytidine-tRNA adenylyltransferase activity, enabled by cca2 [GO_REF:0000033, PMID 30528393]
   occurs in: mitochondrial matrix [GO_REF:0000111]
   part of: mitochondrial tRNA 3'-end processing [GO_REF:0000033, PMID 30528393]
   is constitutively upstream of step 3 (pgp1 tRNA N(6)-L-threonylcarbamoyladenine synthase activity) [GO_REF:0000033, PMID 30528393]; step 6 (tit1 tRNA dimethylallyltransferase activity) [GO_REF:0000033, PMID 30528393]

2. L-threonylcarbamoyladenylate synthase activity, enabled by sua5 [GO_REF:0000116]
   occurs in: mitochondrial matrix [GO_REF:0000111]
   part of: mitochondrial tRNA threonylcarbamoyladenosine modification [PMID 25038083]
   provides input for step 3 (pgp1 tRNA N(6)-L-threonylcarbamoyladenine synthase activity) [GO_REF:0000116]

3. tRNA N(6)-L-threonylcarbamoyladenine synthase activity, enabled by pgp1 [GO_REF:0000024]
   occurs in: mitochondrial matrix [GO_REF:0000111]
   part of: mitochondrial tRNA threonylcarbamoyladenosine modification [GO_REF:0000033]
   is constitutively upstream of step 7 (SPAC29E6.06c cysteine-tRNA ligase activity) [GO_REF:0000024]

4. isopentenyl-diphosphate delta-isomerase activity, enabled by idi1 [GO_REF:0000033, PMID 7744766]
   occurs in: cytosol [PMID 16823372]
   output: prenyl diphosphate (located in cytosol) [GO_REF:0000033, PMID 7744766]
   part of: dimethylallyl diphosphate biosynthetic process [GO_REF:0000111]

5. transmembrane transporter activity, enabled by protein
   prenyl diphosphate (located in cytosol) => prenyl diphosphate(3-) (located in mitochondrial matrix)
   provides input for step 6 (tit1 tRNA dimethylallyltransferase activity)

6. tRNA dimethylallyltransferase activity, enabled by tit1 [GO_REF:0000033]
   input: prenyl diphosphate(3-) (located in mitochondrial matrix) [GO_REF:0000033]
   occurs in: mitochondrial matrix [GO_REF:0000111]
   part of: tRNA modification [GO_REF:0000033]
   is constitutively upstream of step 7 (SPAC29E6.06c cysteine-tRNA ligase activity) [GO_REF:0000033]

7. cysteine-tRNA ligase activity, enabled by SPAC29E6.06c [GO_REF:0000033]
   input: L-cysteine zwitterion (located in mitochondrial matrix) [GO_REF:0000033]; SPMITTRNACYS.01
   occurs in: mitochondrial matrix [GO_REF:0000111]
   part of: tRNA aminoacylation for protein translation [GO_REF:0000033]
   provides input for step 8 (tuf1 protein-macromolecule adaptor activity) [GO_REF:0000033]

8. protein-macromolecule adaptor activity, enabled by tuf1
   input: alpha-aminoacyl-tRNA; mitochondrial small ribosomal subunit
   occurs in: mitochondrial matrix [GO_REF:0000024]
   part of: mitochondrial translational elongation [GO_REF:0000033, PMID 15695360]

Gene products: SPAC29E6.06c, SPMITTRNACYS.01, cca2, idi1, pgp1, sua5, tit1, tuf1